Beta-carotene and its protective effect on gastric cancer
Beta-carotene and its protective effect on gastric cancer. Qian-Hui Chen, et al. World J Clin Cases. 2021 Aug 16;9(23):6591-6607. PMC8362528, F4

Beta-carotene can prevent the process of gastric cancerization. It influences the oxidative stress in gastric cells. Beta-carotene inhibits the process of inflammation and cancerization and nuclear factor kappa-B plays an important role. Beta-carotene prevents the gastric cancer through signaling pathways, and it can weaken the Notch pathway. All-trans retinoic acid causes Pin inhibition by blocking PI3K/AKT and Wnt/β-catenin so that the gastric cancer will not appear. NF-κB: Nuclear factor kappa-B; IL: Interleukin; EMT: Epithelial-mesenchymal transition; ROS: Reactive oxygen species; Helicobacter pylori: H. pylori; ATRA: All-trans retinoic acid.

Possible Homo sapiens genes, matched automatically to the figure's text: NOTCH1, NOTCH2, NOTCH3, NOTCH4, NFKB1, ITK, SLC22A3, CXCL8, CES2, AKT1, AKT2, AKT3, PIK3CA, PIK3CB, PIK3CD, PIK3CG, PIK3R3, PIK3R4, PIK3R5, PIK3R6, PIK3R1, PIK3R2, WNT1, WNT2, WNT2B, WNT3, WNT3A, WNT4, WNT6, WNT7A, WNT7B, WNT8A, WNT8B, WNT9A, WNT9B, WNT10A, WNT10B, WNT11, WNT16, WNT5A, WNT5B, CTNNB1, DYNLL1
